Reaction: 17alpha-Hydroxypregnenolone + NADPH <-> NADP+ + 3beta-Hydroxyandrost-5-en-17-one (SABIO-RK)

Homo sapiens: steroid 17alpha-monooxygenase (EC 1.14.14.19).
  - NADPH + 17alpha-Hydroxypregnenolone => 3beta-Hydroxyandrost-5-en-17-one + NADP+; rate law Michaelis-Menten; recombinant; pH 7.4, 22 °C; kcat 0.001667 ± 0.0001667 s^-1, Km(17alpha-Hydroxypregnenolone) 2.55e-07 ± 5.5e-08 M, concentration(unknown compound) 1.74e-08 M, concentration(NADPH) 0.001 M, concentration(Cytochrome b5) 1.5e-07 M, concentration(17alpha-Hydroxypregnenolone) 3e-08 to 1e-06 M
  - NADPH + 17alpha-Hydroxypregnenolone => NADP+ + 3beta-Hydroxyandrost-5-en-17-one; rate law Michaelis-Menten; recombinant; pH 7.4, 22 °C; kcat 0.001667 ± 0.0001667 s^-1, concentration(NADPH) 0.001 M, concentration(17alpha-Hydroxypregnenolone) 3e-08 to 1e-06 M, concentration(Cytochrome b5) 1.5e-07 M, concentration(unknown compound) 1.74e-08 M, Km(17alpha-Hydroxypregnenolone) 4.44e-07 ± 1.4e-07 M
  - 17alpha-Hydroxypregnenolone + NADPH => 3beta-Hydroxyandrost-5-en-17-one + NADP+; rate law Michaelis-Menten; recombinant; pH 7.4, 22 °C; concentration(unknown compound) 1.74e-08 M, concentration(17alpha-Hydroxypregnenolone) 3e-08 to 1e-06 M, concentration(Cytochrome b5) 1.5e-07 M, kcat 0.002167 ± 0.0001667 s^-1, concentration(NADPH) 0.001 M, Km(17alpha-Hydroxypregnenolone) 1.91e-07 ± 1.3e-08 M
  - 17alpha-Hydroxypregnenolone + NADPH => 3beta-Hydroxyandrost-5-en-17-one + NADP+; rate law Michaelis-Menten; recombinant; pH 7.4, 22 °C; Km(17alpha-Hydroxypregnenolone) 1.73e-07 ± 1.6e-08 M, concentration(Cytochrome b5) 1.5e-07 M, concentration(NADPH) 0.001 M, concentration(17alpha-Hydroxypregnenolone) 3e-08 to 1e-06 M, kcat 0.004833 ± 0.0003333 s^-1, concentration(unknown compound) 1.74e-08 M
Xenopus laevis: steroid 17alpha-monooxygenase (EC 1.14.14.19).
  - 17alpha-Hydroxypregnenolone + NADPH => NADP+ + 3beta-Hydroxyandrost-5-en-17-one; rate law Michaelis-Menten; recombinant; pH 7.4, 22 °C; concentration(NADPH) 0.001 M, kcat 0.006833 ± 0.002 s^-1, concentration(unknown compound) 2e-09 M, concentration(17alpha-Hydroxypregnenolone) 3e-08 to 1e-06 M, Km(17alpha-Hydroxypregnenolone) 6.34e-07 ± 2.83e-07 M
  - NADPH + 17alpha-Hydroxypregnenolone => 3beta-Hydroxyandrost-5-en-17-one + NADP+; rate law Michaelis-Menten; recombinant; pH 7.4, 22 °C; concentration(NADPH) 0.001 M, Km(17alpha-Hydroxypregnenolone) 2.4e-07 ± 2.2e-08 M, concentration(unknown compound) 2e-09 M, kcat 0.03267 ± 0.0003333 s^-1, concentration(17alpha-Hydroxypregnenolone) 3e-08 to 1e-06 M, concentration(Cytochrome b5) 1.5e-07 M
  - NADPH + 17alpha-Hydroxypregnenolone => 3beta-Hydroxyandrost-5-en-17-one + NADP+; rate law Michaelis-Menten; recombinant; pH 7.4, 22 °C; concentration(unknown compound) 2e-09 M, concentration(NADPH) 0.001 M, concentration(Cytochrome b5) 1.5e-07 M, kcat 0.0285 ± 0.005333 s^-1, Km(17alpha-Hydroxypregnenolone) 3.32e-07 ± 9.4e-08 M, concentration(17alpha-Hydroxypregnenolone) 3e-08 to 1e-06 M